Ortholog: Baculoviridae E3 ubiquitin-protein ligase
KEGG ortholog K21504
Symbol: IAP3
EC: 2.3.2.27

Functional classification
* KEGG Orthology (KO) > Brite Hierarchies > Viral protein families > Viral proteins
* Enzymes > 2. Transferases > 2.3  Acyltransferases > 2.3.2  Aminoacyltransferases > 2.3.2.27  RING-type E3 ubiquitin transferase
* Viral proteins > dsDNA viruses > Orgyia pseudotsugata multicapsid polyhedrosis virus

References
* Green MC et al. Ubiquitin protein ligase activity of the anti-apoptotic baculovirus protein Op-IAP3. Virus Res 105:89-96 (2004) doi:10.1016/j.virusres.2004.04.017
